Organism: Homo sapiens

Regulation collected from pathway and interaction resources:
ATR (Serine/threonine-protein kinase ATR) acts on [this gene product] [SPIKE; PMID 17478428]
Signalling regulators without a cited paper, each acts on [this gene product]: CDK2 [HPRD, PhosphoSite, iPTMnet, phosphoELM]
FOXP3 (Forkhead box protein P3) regulates transcription of [this gene product] [HTRIdb; PMID 20554955]
TBX5 (T-box transcription factor TBX5) represses transcription of [this gene product] [SIGNOR; PMID 20802524]
hsa-miR-146;hsa-miR-146a targets the mRNA of [this gene product] [miRTarBase; PMID 20124483]
hsa-miR-34a targets the mRNA of [this gene product] [miRTarBase; PMID 20018894]
hsa-miR-589-3p targets the mRNA of [this gene product] [miRTarBase; PMID 31452724]
Phosphorylation at Ser435 by CDK2 [HPRD, PhosphoSite, phosphoELM]
Phosphorylation at Thr438 by CDK2 [PhosphoSite, phosphoELM]
Phosphorylation at Thr439 by CDK2 [PhosphoSite]
Phosphorylation at Ser440 by CDK2 [PhosphoSite]
Binding partners, no direction known: APPL1 [Cui2007, HPRD, NetPath, Wang; PMID 15016378]; APPL2 [CancerCellMap, Cui2007, HPRD, NetPath, Wang; PMID 15016378]; BCL11B [HINT, InnateDB; PMID 16091750, 33961781]; CHD4 [HINT, IntAct; PMID 20693977, 28977666]; EHMT2 [HINT, IntAct; PMID 18451879, 26028330]; ESR1 [HINT, SPIKE; PMID 16645043, 18451880]; HDAC1 [HINT, IntAct; PMID 17956988, 18451879, 19703393, 20127688, 21258344, 23752268, 26496610, 28179136, 33961781, 35271311]; MBD3 [HINT, HPRD, Lit-BM-17, SPIKE; PMID 10444591, 12124384, 19703393, 25123934, 11297506]; RBBP4 [HINT, HPRD; PMID 19703393, 28179136, 33961781, 35271311, 14645126]; RBBP7 [HINT, HPRD, IntAct; PMID 19703393, 20714342, 28179136, 33961781, 14645126]; SPEN [HPRD, SPIKE; PMID 11331609, 16713569]

Intercellular roles and location: intracellular
NetPath pathways: Epidermal growth factor receptor (EGFR)

Target: MTA2
Identifier: O94776
Protein name: Metastasis-associated protein MTA2